# 4alpha-methylzymosterol:NADP+ 3-oxidoreductase
KEGG reaction R07495

[Equation]
3-Keto-4-methylzymosterol + NADPH + H+ <=> 4alpha-Methylzymosterol + NADP+

[Compounds]
  NADPH (C00005, C21H30N7O17P3)
  NADP+ (C00006, C21H29N7O17P3)
  H+ (C00080, H)
  4alpha-Methylzymosterol (C05103, C28H46O)
  3-Keto-4-methylzymosterol (C15816, C28H44O)

[Substrate-product pairs]
  NADPH / NADP+ (RC00001)
  4alpha-Methylzymosterol / 3-Keto-4-methylzymosterol (RC00154)

[Pathways]
  Steroid biosynthesis (map00100)
  Metabolic pathways (map01100)
  Biosynthesis of secondary metabolites (map01110)

[Modules]
  Cholesterol biosynthesis, FPP => cholesterol (M00101)
  Ergocalciferol biosynthesis, FPP => ergosterol/ergocalciferol (M00102)

[Enzymes]
  3beta-hydroxysteroid 3-dehydrogenase (EC 1.1.1.270)

[Orthologs]
  3-keto steroid reductase (ERG27, K09827): budding yeast ERG27
  17beta-estradiol 17-dehydrogenase / 3beta-hydroxysteroid 3-dehydrogenase (HSD17B7, K13373): human HSD17B7

[Cross-references]
  RHEA: 36382
